Organism: Mus musculus
Source: PhosphoSitePlus disease-associated sites

Proteins with increased modification (1):
- Ryr2 (ryanodine receptor 2, cardiac): S2813-p increased (inhibition of RYR2-S2814 phosphorylation prevents AF in FKBP12.6-/- mice); PMID 22158709

Disease: atrial fibrillation
